MNXR122590: RXN-9021.c

Reaction: S-adenosyl-L-homocysteine (MNXM1102167) + H(+) (MNXM1) + 3,5-dimethoxyphenol (MNXM9965) = S-adenosyl-L-methionine (MNXM1363767) + 3,5-dihydroxyanisole (MNXM9963)
Mass and charge balanced.
Compounds:
- S-adenosyl-L-homocysteine (MNXM1102167; chebi:57856), C14H20N6O5S, charge 0, SMILES NC1=NC=NC2=C1N=CN2[C@@H]1O[C@H](CSCC[C@H]([NH3+])C(=O)[O-])[C@@H](O)[C@H]1O
- H(+) (MNXM1; mnx:PROTON), H, charge 1, SMILES [H+]
- 3,5-dimethoxyphenol (MNXM9965; chebi:88715), C8H10O3, charge 0, SMILES COC1=CC(O)=CC(OC)=C1
- S-adenosyl-L-methionine (MNXM1363767; chebi:59789), C15H23N6O5S, charge 1, SMILES C[S+](CC[C@H]([NH3+])C(=O)[O-])C[C@H]1O[C@@H](N2C=NC3=C2N=CN=C3N)[C@H](O)[C@@H]1O
- 3,5-dihydroxyanisole (MNXM9963; chebi:136806), C7H8O3, charge 0, SMILES COC1=CC(O)=CC(O)=C1
EC numbers: 2.1.1

The same reaction in each source database:
- MetaCyc RXN-9021: S-adenosyl-L-methionine + 3,5-dihydroxyanisole => H+ + 3,5-dimethoxyphenol + S-adenosyl-L-homocysteine
- Rhea 80543: 3,5-dihydroxyanisole + S-adenosyl-L-methionine = 3,5-dimethoxyphenol + S-adenosyl-L-homocysteine + H(+)
- ModelSEED rxn25311 (RXN-9021.c): S-Adenosyl-L-methionine + 3,5-Dihydroxyanisole = S-Adenosyl-homocysteine + H+ + 1-Hydroxy-3,5-dimethoxybenzene
